dibutylaminosulfenylcarbofuran
Oryctolagus cuniculus, Comparative Toxicogenomics Database, MeSH C023612

Effects on cell and tissue processes:
- dibutylaminosulfenylcarbofuran results in decreased respiratory electron transport chain, in Kidney Tubules, Proximal, Cells, Cultured, Mitochondria (PMID 25926417)
